beta-D-4-Deoxy-delta4-GlcA-(1->4)-beta-D-Glc-(1->4)-alpha-L-Rha-(1->3)-beta-D-Glc (cpd21204) in ModelSEED biochemistry

formula C24H37O20, charge -1, mass 646.0; SMILES C[C@@H]1O[C@@H](O[C@H]2[C@H](O)[C@@H](CO)OC(O)[C@@H]2O)[C@H](O)[C@H](O)[C@H]1O[C@@H]1O[C@H](CO)[C@@H](O[C@@H]2OC(C(=O)[O-])=C[C@H](O)[C@H]2O)[C@H](O)[C@H]1O; InChIKey JMDPLHPAGLYHCI-PQVUBFRASA-M

Synonyms: 4-deoxy-alpha-L-threo-hex-4-enopyranuronosyl-(1->4)-beta-D-glucopyranosyl-(1->4)-alpha-L-rhamnopyranosyl-(1->3)-D-glucopyranose; beta-D-4-deoxy-Delta(4,5)-GlcpA-(1->4)-beta-D-Glcp-(1->4)-alpha-L-Rhap-(1->3)-D-Glcp; beta-D-4-deoxy-delta4,5-GlcAp-(1->4)-beta-D-Glcp-(1->4)-alpha-L-Rhap-(1->3)-D-Glcp; beta-D-4-deoxy-delta4,5-GlcAp-(1->4)-beta-D-Glcp-(1->4)-alpha-L-Rhap-(1->3)-beta-D-Glcp; beta-D-Delta(4)-GlcA-(1->4)-beta-D-Glc-(1->4)-alpha-L-Rha-(1->3)-D-Glc; unsaturated gellan tetrasaccharide

KEGG C19965; MetaCyc CPD-13187; ChEBI 134390

Formed in:
- H2O [inside] + ATP [inside] + beta-D-4-Deoxy-delta4-GlcA-(1->4)-beta-D-Glc-(1->4)-alpha-L-Rha-(1->3)-beta-D-Glc [outside] => ADP [inside] + Phosphate [inside] + H+ [inside] + beta-D-4-Deoxy-delta4-GlcA-(1->4)-beta-D-Glc-(1->4)-alpha-L-Rha-(1->3)-beta-D-Glc [inside] (rxn18507, EC 3.6.3.18)
- Gellan <=> beta-D-4-Deoxy-delta4-GlcA-(1->4)-beta-D-Glc-(1->4)-alpha-L-Rha-(1->3)-beta-D-Glc (rxn22731, EC 4.2.2.25)
Consumed in:
- H2O + beta-D-4-Deoxy-delta4-GlcA-(1->4)-beta-D-Glc-(1->4)-alpha-L-Rha-(1->3)-beta-D-Glc <=> 5-Dehydro-4-deoxy-D-glucuronate + beta-D-Glc-(1->4)-alpha-L-Rha-(1->3)-beta-D-Glc (rxn16672, EC 3.2.1.179)
- H2O + beta-D-4-Deoxy-delta4-GlcA-(1->4)-beta-D-Glc-(1->4)-alpha-L-Rha-(1->3)-beta-D-Glc <=> 5-keto-4-deoxyuronate + beta-D-Glc-(1->4)-alpha-L-Rha-(1->3)-beta-D-Glc (rxn22732, EC 3.2.1.179)